(2E)-Tetradecenoyl-CoA (cpd03127) in ModelSEED biochemistry

formula C35H56N7O17P3S, charge -4, mass 972.0; SMILES CCCCCCCCCCC/C=C/C(=O)SCCNC(=O)CCNC(=O)[C@H](O)C(C)(C)COP(=O)([O-])OP(=O)([O-])OC[C@H]1O[C@@H](n2cnc3c(N)ncnc32)[C@H](O)[C@@H]1OP(=O)([O-])[O-]; InChIKey MBCVYCOKMMMWLX-YYMFEJJQSA-J

Synonyms: (2E)-tetradec-2-enoyl-CoA; 2-trans-tetradecenoyl-CoA; 2E)-tetradec-2-enoyl-CoA; trans-2-tetradecenoyl-coenzyme A tetraanion; trans-Tetradec-2-enoyl-CoA; trans-Tetradec-2-enoyl-CoA phosphate, n=30); trans-tetradec-2-enoyl-CoA; trans-tetradec-2-enoyl-CoA tetraanion

KEGG C05273; MetaCyc CPD-15568, CPD0-2120; ChEBI 61405; BiGG td2coa

Formed in:
- (S)-3-Hydroxytetradecanoyl-CoA <=> H2O + (2E)-Tetradecenoyl-CoA (rxn03241, EC 4.2.1.17, 4.2.1.74)
- Tetradecenoyl-CoA <=> H+ + (2E)-Tetradecenoyl-CoA (rxn09288, EC 5.3.3.8)
- O2 + Myristoyl-CoA => H2O2 + (2E)-Tetradecenoyl-CoA (rxn09477, EC 1.3.3.6)
- HMA <=> H2O + (2E)-Tetradecenoyl-CoA (rxn12310)
- (2E)-Tetradecenoyl-CoA [inside] <=> (2E)-Tetradecenoyl-CoA [outside] (rxn31581)
- Myristoyl-CoA + ETF-Oxidized <=> (2E)-Tetradecenoyl-CoA + ETF-Reduced (rxn42008, EC 1.3.8.8)
- (3E)-tetradec-3-enoyl-CoA <=> (2E)-Tetradecenoyl-CoA (rxn42267)
- (S)-3-hydroxytetradecanoyl-CoA <=> H2O + (2E)-Tetradecenoyl-CoA (rxn43212)
- H+ + Myristoyl-CoA + oxidized [electron-transfer flavoprotein] <=> (2E)-Tetradecenoyl-CoA + Reduced electron-transferring flavoprotein (rxn52443)
Consumed in:
- NADPH + H+ + (2E)-Tetradecenoyl-CoA => NADP + Myristoyl-CoA (rxn02802, EC 1.3.1.38, 1.3.1.8)
- FADH2 + (2E)-Tetradecenoyl-CoA => FAD + Myristoyl-CoA (rxn02803, EC 1.3.3.6, 1.3.99.-)
- NADH + H+ + (2E)-Tetradecenoyl-CoA => NAD + Myristoyl-CoA (rxn10014)
- NADH + (2E)-Tetradecenoyl-CoA <=> NAD + Myristoyl-ACP (rxn12309)
- (2E)-Tetradecenoyl-CoA <=> 3-cis-tetradecenoyl coenzyme A (rxn49911)